Regulon: GlcC regulon
Organism: Burkholderia sp. 383
Source: RegPrecise 3
Regulator type: Transcription factor
Regulation mode: activator (repressor)
Size: 6 genes in 2 operons
Method: comparative genomics reconstruction; positions are relative to the first gene's start codon
Biological process: Glycolate utilization
Effector: Glycolate
Regulator family: GntR/Others
Regulator locus tag: Bcep18194_B0034
Regulog: GlcC - Burkholderia

Regulated operons:
- glcC. Sites: TGTGGTCATACCAGT at -121 (score 5.6); AGTGGTCATACCAGT at -15 (score 5.9). Genes: glcC (Bcep18194_B0034): Glycolate utilization operon transcriptional activator GlcC.
- Bcep18194_B0033-glcE-glcF-glcG-glcB. Sites: ACTGGTATGACCACT at -219 (score 4.6); ACTGGTATGACCACA at -113 (score 4). Genes: Bcep18194_B0033: Glycolate dehydrogenase (EC 1.1.99.14), subunit GlcD; glcE (Bcep18194_B0032): Glycolate dehydrogenase (EC 1.1.99.14), FAD-binding subunit GlcE; glcF (Bcep18194_B0031): Glycolate dehydrogenase (EC 1.1.99.14), iron-sulfur subunit GlcF; glcG (Bcep18194_B0030): Hypothetical protein GlcG in glycolate utilization operon; glcB (Bcep18194_B0029): Malate synthase G (EC 2.3.3.9).
